# PRKACA (protein kinase cAMP-activated catalytic subunit alpha)

Organism: Oryctolagus cuniculus
Source: PhosphoSitePlus kinase-substrate dataset
Notation: residue and position, then seven residues on each side, with modifiable residues in lower case

Substrates (17):
- CACNA1C (calcium voltage-gated channel subunit alpha1 C): S1928 ASLGRRAsFHLECLK in CAC1F_C (in vivo and in vitro, human kinase); S1700 PEIRRAIsGDLtAEE in CAC1F_C (in vitro, human kinase); S1627 KKIWKRTsMKLLDQV in Ca_chan_IQ (in vitro, human kinase)
- CACNA1S (calcium voltage-gated channel subunit alpha1 S): S1575 PEIRRTIsGDLtAEE (in vitro, human kinase); S1617 TFLERTNsLPPVMAN (in vitro, cow kinase); S687 ERKRRKMsRGLPDKT (in vitro, cow kinase)
- CACNB1 (calcium voltage-gated channel auxiliary subunit beta 1): T205 VTGTRRPtPPASGNE (in vitro, human kinase)
- CACNB2 (calcium voltage-gated channel auxiliary subunit beta 2): S322 ERSNTRSsLAEVQSE in Guanylate_kin (in vitro, human kinase)
- GYS1 (glycogen synthase 1): S8 MPLSRTLsVSsLPGL (in vitro, human kinase)
- LASP1 (LIM and SH3 protein 1): S146 AEPERRDsQDSSNYR (in vivo and in vitro, dog kinase); S99 KNKGRGFsVVADTPE (in vivo and in vitro, dog kinase)
- LOC100009479: S449 PDLKKSRsASTISKS (in vivo and in vitro, human kinase)
- MAZ (MYC associated zinc finger protein): T386 KDRLRAHtVRHEEKV (in vitro, human kinase); S187 ALEKKRKsKGPYICA (in vitro, human kinase)
- MYLK (myosin light chain kinase): S1011 SsTGSPTsPLTAERL (in vivo and in vitro, human kinase); S1005 GLSGRKSsTGSPTsP (in vivo and in vitro, human kinase)
- PFKM (phosphofructokinase, muscle): S775 EHISRKRsGEATV__ (in vitro, human kinase); S775 EHISRKRsGEATV__ (in vitro, cow kinase); S377 AMKLRGRsFMNNWEV (in vitro, cow kinase)
- PFKP (phosphofructokinase, platelet): S12 VSASPRGsYRKFLEH (in vitro, human kinase)
- PPP1R1A (protein phosphatase 1 regulatory inhibitor subunit 1A): T35 QIRRRRPtPATLVLT in DARPP-32 (in vitro, human kinase); S67 LKPSLAMsPRQRKKM in DARPP-32 (in vitro, human kinase)
- PPP1R3A (protein phosphatase 1 regulatory subunit 3A): S67 SSGGRRVsFADNFGF (in vitro, human kinase)
- RGS4 (regulator of G protein signaling 4): S52 VVVCQRVsQEEVKKW (in vivo, human kinase)
- RYR1 (ryanodine receptor 1): S2843 KKKTRKIsQTAQTYD (in vitro, cow kinase)
- TNNI3 (troponin I3, cardiac type): S151 LRLRVRIsADAMMQA in Troponin (in vitro, cow kinase); S22 PAPVRRRsSANYRAY in Troponin-I_N (in vitro, cow kinase); T143 RGKFKRPtLRLRVRI in Troponin (in vitro, cow kinase); S77 GEKGRALsTRCQPLE in Troponin (in vitro, cow kinase)
- TRPV5 (transient receptor potential cation channel subfamily V member 5): T709 WEILRRNtLGHLNLG (in vivo and in vitro, human kinase)
